Pathway: pyridoxal 5'-phosphate salvage
Organism: Caulobacter vibrioides (strain NA1000 / CB15N) (Caulobacter crescentus)

Class: Cofactor metabolism

Sub-pathway: pyridoxal 5'-phosphate from pyridoxamine 5'-phosphate
Step 1 of 1: Pyridoxine/pyridoxamine 5'-phosphate oxidase, gene pdxH (CCNA_00966), UniProt B8H292, EC 1.4.3.5
  pyridoxamine 5'-phosphate + O2 + H2O = pyridoxal 5'-phosphate + H2O2 + NH4(+) [RHEA:15817]
  pyridoxine 5'-phosphate + O2 = pyridoxal 5'-phosphate + H2O2 [RHEA:15149]
  Cofactors: FMN
  Evidence for the pathway: by sequence model

Sub-pathway: pyridoxal 5'-phosphate from pyridoxine 5'-phosphate
Step 1 of 1: Pyridoxine/pyridoxamine 5'-phosphate oxidase, gene pdxH (CCNA_00966), UniProt B8H292, EC 1.4.3.5
  pyridoxamine 5'-phosphate + O2 + H2O = pyridoxal 5'-phosphate + H2O2 + NH4(+) [RHEA:15817]
  pyridoxine 5'-phosphate + O2 = pyridoxal 5'-phosphate + H2O2 [RHEA:15149]
  Cofactors: FMN
  Function: Catalyzes the oxidation of either pyridoxine 5'-phosphate (PNP) or pyridoxamine 5'-phosphate (PMP) into pyridoxal 5'-phosphate (PLP).
  Evidence for the pathway: by sequence model
